Possible Homo sapiens genes, matched automatically to the figure's text: DRD2, DRD5, DDC, CALY, QDPR, COMT

Caption: Dopamine signaling canonical pathway. Canonical pathway of dopamine signaling and neurotransmission derived from the IPA analysis. Increased expression of dopamine synthesis rate-limiting enzyme (TH) and decrease in expression of MAO in the presynaptic neuron may result in enhanced dopaminergic activity. This may lead to increased activity of D2 dopamine receptors, and compensatory downregulation of D2 receptors downstream targets. Differential protein expression is denoted as red (significantly upregulated), green (significantly downregulated), orange (software predicted upregulation), blue (software predicted downregulation). The intensity of color indicated the magnitude of change. (For interpretation of the references to colour in this figure legend, the reader is referred to the web version of this article.)
Paper: Long-term Changes in the Central Amygdala Proteome in Rats with a History of Chronic Cocaine Self-administration. Peter U. Hámor, et al. Neuroscience. ;443:93-109. PMC7483535, F8
Pathway figure: Long-term Changes in the Central Amygdala Proteome in Rats with a History of Chronic Cocaine Self-administration
